Pathway: L-arginine biosynthesis
Organism: Salinispora tropica (strain ATCC BAA-916 / DSM 44818 / JCM 13857 / NBRC 105044 / CNB-440)

Class: Amino-acid biosynthesis

Sub-pathway: N(2)-acetyl-L-ornithine from L-glutamate
Step 2 of 4: Acetylglutamate kinase, gene argB (Strop_1890), UniProt A4X652, EC 2.7.2.8
  N-acetyl-L-glutamate + ATP = N-acetyl-L-glutamyl 5-phosphate + ADP [RHEA:14629]
  Location: Cytoplasm
  Function: Catalyzes the ATP-dependent phosphorylation of N-acetyl-L-glutamate.
  Evidence for the pathway: by sequence model
Step 3 of 4: N-acetyl-gamma-glutamyl-phosphate reductase, gene argC (Strop_1888), UniProt A4X650, EC 1.2.1.38
  N-acetyl-L-glutamate 5-semialdehyde + phosphate + NADP(+) = N-acetyl-L-glutamyl 5-phosphate + NADPH + H(+) [RHEA:21588]
  Location: Cytoplasm
  Function: Catalyzes the NADPH-dependent reduction of N-acetyl-5-glutamyl phosphate to yield N-acetyl-L-glutamate 5-semialdehyde.
  Evidence for the pathway: by sequence model
